martentoxin, Buthus martensi
Homo sapiens, Comparative Toxicogenomics Database, MeSH C471035

Interactions in context:
- martentoxin, Buthus martensi inhibits the reaction [TNF protein results in increased activity of NOS2 protein] (PMID 24086172)
- martentoxin, Buthus martensi inhibits the reaction [TNF protein results in increased expression of NOS3 mRNA] (PMID 24086172)
- martentoxin, Buthus martensi inhibits the reaction [TNF protein results in increased abundance of Nitric Oxide] (PMID 24086172)
